Organism: Helicobacter pylori (strain ATCC 700392 / 26695) (Campylobacter pylori)

Sub-pathway: AMP from IMP
Step 1 of 2: Adenylosuccinate synthetase, gene purA (HP_0255), UniProt P56137, EC 6.3.4.4
  IMP + L-aspartate + GTP = N(6)-(1,2-dicarboxyethyl)-AMP + GDP + phosphate + 2 H(+) [RHEA:15753]
  Cofactors: Mg(2+)
  Location: Cytoplasm
  Function: Plays an important role in the de novo pathway of purine nucleotide biosynthesis. Catalyzes the first committed step in the biosynthesis of AMP from IMP.
  Evidence for the pathway: by sequence model
Step 2 of 2: Adenylosuccinate lyase, gene purB (HP_1112), UniProt P56468, EC 4.3.2.2
  N(6)-(1,2-dicarboxyethyl)-AMP => fumarate + AMP [RHEA:16853]
  (2S)-2-[5-amino-1-(5-phospho-beta-D-ribosyl)imidazole-4-carboxamido]succinate => 5-amino-1-(5-phospho-beta-D-ribosyl)imidazole-4-carboxamide + fumarate [RHEA:23920]
  Function: Catalyzes two reactions in de novo purine nucleotide biosynthesis. Catalyzes the breakdown of 5-aminoimidazole- (N-succinylocarboxamide) ribotide (SAICAR or 2-[5-amino-1-(5-phospho-beta-D-ribosyl)imidazole-4-carboxamido]succinate) to 5-aminoimidazole-4-carboxamide ribotide (AICAR or 5-amino-1-(5-phospho-beta-D-ribosyl)imidazole-4-carboxamide) and fumarate, and of adenylosuccinate (ADS or N(6)-(1,2-dicarboxyethyl)-AMP) to adenosine monophosphate (AMP) and fumarate.

Pathway: AMP biosynthesis via de novo pathway (purine metabolism) in Helicobacter pylori (strain ATCC 700392 / 26695) (Campylobacter pylori).
